L-histidine biosynthesis in Corynebacterium kroppenstedtii (strain DSM 44385 / JCM 11950 / CIP 105744 / CCUG 35717)

Class: Amino-acid biosynthesis

Sub-pathway: L-histidine from 5-phospho-alpha-D-ribose 1-diphosphate
Step 1 of 9: ATP phosphoribosyltransferase, gene hisG (ckrop_0916), UniProt C4LIL5, EC 2.4.2.17
  1-(5-phospho-beta-D-ribosyl)-ATP + diphosphate = 5-phospho-alpha-D-ribose 1-diphosphate + ATP [RHEA:18473]
  Cofactors: Mg(2+)
  Regulation: Feedback inhibited by histidine.
  Location: Cytoplasm
  Function: Catalyzes the condensation of ATP and 5-phosphoribose 1-diphosphate to form N'-(5'-phosphoribosyl)-ATP (PR-ATP). Has a crucial role in the pathway because the rate of histidine biosynthesis seems to be controlled primarily by regulation of HisG enzymatic activity.
  Evidence for the pathway: by sequence model
